L-phenylalanine,tetrahydropteridine:oxygen oxidoreductase (3-hydroxylating)
KEGG reaction R12543

Equation:
L-Phenylalanine + Tetrahydropteridine + Oxygen <=> 3-Hydroxy-L-phenylalanine + 4a-Hydroxy-5,6,7,8-tetrahydropteridine

Compounds:
  Oxygen (C00007, O2)
  L-Phenylalanine (C00079, C9H11NO2)
  Tetrahydropteridine (C05650, C6H8N4)
  3-Hydroxy-L-phenylalanine (C20807, C9H11NO3)
  4a-Hydroxy-5,6,7,8-tetrahydropteridine (C22239, C6H10N4O)

Substrate-product pairs:
  L-Phenylalanine / 3-Hydroxy-L-phenylalanine (RC00490)

Enzymes:
  phenylalanine 3-monooxygenase (EC 1.14.16.7)
